Chicoric Acid: Natural Occurrence, Chemical Synthesis, Biosynthesis, and Their Bioactive Effects
Chicoric Acid: Natural Occurrence, Chemical Synthesis, Biosynthesis, and Their Bioactive Effects. Min Yang, et al. Front Chem. 2022;10:888673. PMC9262330, F4

Chemical synthesis pathway 2 of chicoric acid.
